Selenocysteinyl-tRNA(Sec) biosynthesis in Campylobacter jejuni subsp. doylei (strain ATCC BAA-1458 / RM4099 / 269.97)

Class: Aminoacyl-tRNA biosynthesis

Sub-pathway: L-seryl-tRNA(Sec) from L-serine and tRNA(Sec)
Step 1 of 1: Serine--tRNA ligase, gene serS (JJD26997_1569), UniProt A7H4Y8, EC 6.1.1.11
  tRNA(Ser) + L-serine + ATP = L-seryl-tRNA(Ser) + AMP + diphosphate + H(+) [RHEA:12292]
  tRNA(Sec) + L-serine + ATP = L-seryl-tRNA(Sec) + AMP + diphosphate + H(+) [RHEA:42580]
  Location: Cytoplasm
  Evidence for the pathway: by sequence model

Sub-pathway: selenocysteinyl-tRNA(Sec) from L-seryl-tRNA(Sec) (bacterial route)
Step 1 of 1: L-seryl-tRNA(Sec) selenium transferase, gene selA (JJD26997_0273), UniProt A7H1W2, EC 2.9.1.1
  L-seryl-tRNA(Sec) + selenophosphate + H(+) = L-selenocysteinyl-tRNA(Sec) + phosphate [RHEA:22728]
  Cofactors: pyridoxal 5'-phosphate
  Location: Cytoplasm
  Function: Converts seryl-tRNA(Sec) to selenocysteinyl-tRNA(Sec) required for selenoprotein biosynthesis.
  Evidence for the pathway: by sequence model
